Relations of Homo sapiens TNK2 in Comparative Toxicogenomics Database, through Pathway Commons
Gene-to-gene relations here were derived automatically, often by joining two papers through a shared chemical. They need not mean that one gene acts on the other.

TNK2 has its state changed by ABCB1 [PMID 25728017, 28903495]; ALAD [PMID 16341691, 19515364, 20510440, 28903495, 30025905, 30081045]; ALDH2 [PMID 28212632, 28903495]; BACH1 [PMID 28903495, 36096218]; GCLM [PMID 25728017, 28903495]; GSTT1 [PMID 25728017, 28903495]; HECTD4 [PMID 28212632, 28903495]; MT2A [PMID 22005883, 28903495]; MYL2 [PMID 28212632, 28903495]; SLC11A2 [PMID 25483413, 28903495]; SLC4A7 [PMID 17687451, 28903495]; STIM1 [PMID 24953315, 28903495]; TRPC1 [PMID 24953315, 28903495]; VDR [PMID 19515364, 20692022, 23433214, 28903495].
TNK2 is affected by 17beta-estradiol [PMID 31614463]; 2-methylcholine [PMID 21179406]; 3-methylcholanthrene [PMID 20348232]; Aflatoxin B2 alpha [PMID 30157460]; Arsenic [PMID 25304211]; FR900359 [PMID 37730182]; Flavonoids analog [PMID 15465739]; N(alpha)-methyl-L-tryptophan [PMID 31054353]; Resveratrol [PMID 12569576]; acrolein [PMID 32699268]; aflatoxin B1 [PMID 30157460]; alpha-pinene [PMID 32699268]; aristolochic acid A [PMID 33212167]; benzo[a]pyrene [PMID 27901495]; bisphenol A [PMID 31601247]; cadmium atom [PMID 21297354]; caffeine [PMID 35688186]; diethylstilbestrol [PMID 15766595]; ivermectin [PMID 32959892]; lead(0) [PMID 28903495]; ozone [PMID 32699268, 35430440]; polyphenol [PMID 15465739]; sunitinib [PMID 31533062]; urethane [PMID 28818685]; volatile organic compound [PMID 32699268].
TNK2 is in a complex with AHR.